Organism: Pseudoalteromonas translucida (strain TAC 125)

Sub-pathway: CoA from (R)-pantothenate
Step 1 of 5: Type III pantothenate kinase, gene coaX (PSHAa2912), UniProt Q3IJV0, EC 2.7.1.33
  (R)-pantothenate + ATP = (R)-4'-phosphopantothenate + ADP + H(+) [RHEA:16373]
  Cofactors: NH4(+), K(+)
  Location: Cytoplasm
  Evidence for the pathway: by sequence model
Step 4 of 5: Phosphopantetheine adenylyltransferase, gene coaD (PSHAa2282), UniProt Q3IHU4, EC 2.7.7.3
  (R)-4'-phosphopantetheine + ATP + H(+) = 3'-dephospho-CoA + diphosphate [RHEA:19801]
  Cofactors: Mg(2+)
  Location: Cytoplasm
  Function: Reversibly transfers an adenylyl group from ATP to 4'-phosphopantetheine, yielding dephospho-CoA (dPCoA) and pyrophosphate.
  Evidence for the pathway: by sequence model
Step 5 of 5: Dephospho-CoA kinase, gene coaE (PSHAa0379), UniProt Q3IID1, EC 2.7.1.24
  3'-dephospho-CoA + ATP = ADP + CoA + H(+) [RHEA:18245]
  Location: Cytoplasm
  Function: Catalyzes the phosphorylation of the 3'-hydroxyl group of dephosphocoenzyme A to form coenzyme A.
  Evidence for the pathway: by sequence model

Pathway: coenzyme A biosynthesis (cofactor biosynthesis) in Pseudoalteromonas translucida (strain TAC 125).
